Type: complex
Organism: Homo sapiens

Targets:
[this complex] is a component of MLL1 complex (complex). PMID 24680668
[this complex] is a component of MLL2 complex (complex). PMID 24680668
[this complex] is a component of MLL3 complex (complex). PMID 34156443

Regulator: MLL/SET subcomplex
Identifier: SIGNOR-C87
Members: RBBP5, DPY30, SETD1B, Set1-Ash2 HMT complex